Receptor: LOXL2
Organism: Homo sapiens
Protein name: Lysyl oxidase homolog 2

Ligands in cell-cell communication lists:
CSH1 (Chorionic somatomammotropin hormone 1): listed by Qiao 2014